es1 (ZFIN:ZDB-GENE-980526-188)
GO-CAM causal activity model. Organism: Danio rerio.

Annotated activities:
- gatd3l acts causally upstream of or within mitochondrion organization [PMID 26926452]